Data on one enzyme class from the literature (BRENDA)
Reaction: alpha-linolenate + O2 = (9R,10E,12Z,15Z)-9-hydroperoxyoctadeca-10,12,15-trienoate

Lang, I.; Goebel, C.; Porzel, A.; Heilmann, I.; Feussner, I. A lipoxygenase with linoleate diol synthase activity from Nostoc sp. PCC 7120 (2008), Biochem. J., 410, 347-357.
Organisms: Nostoc sp., Nostoc sp. PCC 7120
Natural substrates and products: alpha-linolenate + O2 -> (9R,10E,12Z,15Z)-9-hydroperoxy-10,12,15-octadecatrienoate (i.e. (9Z,12Z,15Z)-octadeca-9,12,15-trienoate) [Nostoc sp., Nostoc sp. PCC 7120]; linoleate + O2 -> (9R,10E,12Z)-9-hydroperoxy-10,12-octadecadienoate (the enzyme is involved in oxylipin biosyntesis) [Nostoc sp., Nostoc sp. PCC 7120]
Substrates and products: alpha-linolenate + O2 -> (9R,10E,12Z,15Z)-9-hydroperoxy-10,12,15-octadecatrienoate (i.e. (9Z,12Z,15Z)-octadeca-9,12,15-trienoate. Preferred substrate) [Nostoc sp., Nostoc sp. PCC 7120]; linoleate + O2 -> (9R,10E,12Z)-9-hydroperoxy-10,12-octadecadienoate (i.e. (9Z,12Z)-octadeca-9,12-dienoate, the C-terminal portion of NspLOX is identified as a linoleate linoleate (9R)-lipoxygenase. 42% of the activity with alpha-linolenic acid) [Nostoc sp., Nostoc sp. PCC 7120]
Subunits: x * 70900, calculated from sequence [Nostoc sp.]
Molecular weight: 70900 Da (x * 70900, calculated from sequence) [Nostoc sp.]
pH optimum: 7-10 (broad pH-optimum) [Nostoc sp.]
Cloning: expression of separate domains of NspLOX and the entire protein in Escherichia coli [Nostoc sp.]

Jernerén, F.; Hoffmann, I.; Oliw, E.H. Linoleate 9R-dioxygenase and allene oxide synthase activities of Aspergillus terreus (2010), Arch. Biochem. Biophys., 495, 67-73.
Organisms: Aspergillus terreus
Substrates and products: alpha-linolenate + O2 -> (9R,10E,12Z,15Z)-9-hydroperoxy-10,12,15-octadecatrienoate (i.e. (9Z,12Z,15Z)-octadeca-9,12,15-trienoate); linoleate + O2 -> (9R,10E,12Z)-9-hydroperoxy-10,12-octadecadienoate (i.e. (9Z,12Z)-octadeca-9,12-dienoate. (9R,10EZ,12Z)-9-Hydroperoxy-10,12-octadecadienoate is formed by antarafacial hydrogen abstraction and oxygenation)
Source tissue: mycelium
pH optimum: 7.3 (assay at)

Andreou, A.Z.; Vanko, M.; Bezakova, L.; Feussner, I. Properties of a mini 9R-lipoxygenase from Nostoc sp. PCC 7120 and its mutant forms (2008), Phytochemistry, 69, 1832-1837.
Organisms: Nostoc sp., Nostoc sp. PCC 7120
Substrates and products: alpha-linolenate + O2 -> (9R,10E,12Z,15Z)-9-hydroperoxy-10,12,15-octadecatrienoate (i.e. (9Z,12Z,15Z)-octadeca-9,12,15-trienoate) [Nostoc sp., Nostoc sp. PCC 7120]; linoleate + O2 -> (9R,10E,12Z)-9-hydroperoxy-10,12-octadecadienoate (i.e. (9Z,12Z)-octadeca-9,12-dienoate; product: configuration of the 9-hydroperoxide is primarily R (93%). (13S)-Hydroperoxy octadecadienoic acid is detected in small amounts as by-product) [Nostoc sp., Nostoc sp. PCC 7120]
KM: 0.0044 mM for linoleate (pH 7.5, 22°C, wild-type enzyme) [Nostoc sp.]; 0.005 mM for linoleate (pH 7.5, 22°C, mutant enzyme A162V) [Nostoc sp.]; 0.0056 mM for linoleate (pH 7.5, 22°C, mutant enzyme A162I) [Nostoc sp.]; 0.0089 mM for linoleate (pH 7.5, 22°C, mutant enzyme A162G) [Nostoc sp.]; 0.026 mM for alpha-linolenate (pH 7.5, 22°C, wild-type enzyme) [Nostoc sp.]
Variants: A162G (the recombinant carboxy-terminal domain of the wild-type enzyme and of mutant enzyme A162G produce primarily (9R,10EZ,12Z)-9-hydroperoxy-10,12-octadecadienoate from linoleate. The stereochemistry of the hydroperoxide is almost exclusively R (93-94%)) [Nostoc sp.]; A162I (the recombinant carboxy-terminal domain of the mutant enzyme A162I produces almost exlusively (13S)-hydroperoxy octadecadienoic acid (90%)) [Nostoc sp.]; A162V (the recombinant carboxy-terminal domain of the mutant enzyme A162V converts linoleate primarily to (13S)-hydroperoxy octadecadienoic acid (64%) and to a lesser extent to (9R,10EZ,12Z)-9-hydroperoxy-10,12-octadecadienoate (36%)) [Nostoc sp.]
Cloning: recombinant carboxy-terminal domain is purified after expression in Escherichia coli [Nostoc sp.]
Purification: recombinant carboxy-terminal domain is purified after expression in Escherichia coli [Nostoc sp.]

Kim, K.R.; An, J.U.; Lee, S.H.; Oh, D.K. Selective production of 9R-hydroxy-10E,12Z,15Z-octadecatrienoic acid from alpha-linolenic acid in Perilla seed oil hydrolyzate by a lipoxygenase from Nostoc sp. SAG 25.82 (2015), PLoS ONE, 10, e0137785 .
Organisms: Nostoc sp., Nostoc sp. SAG 25.82
Natural substrates and products: alpha-linolenic acid + O2 -> (9R,10E,12Z,15Z)-9-hydroxy-10,12,15-octadecatrienoic acid [Nostoc sp., Nostoc sp. SAG 25.82]; gamma-linolenic acid + O2 -> (6Z,9R,10E,12Z)-9-hydroxy-octadeca-6,10,12-trienoic acid [Nostoc sp., Nostoc sp. SAG 25.82]; linoleic acid + O2 -> (9R,10E,12Z)-9-hydroxy-octadeca-10,12-dienoic acid [Nostoc sp., Nostoc sp. SAG 25.82]
Substrates and products: alpha-linolenic acid + O2 -> (9R,10E,12Z,15Z)-9-hydroxy-octadeca-10,12,15-trienoic acid (optimal reaction conditions are pH 8.5, 15°C, 5% v/v acetone, 0.2% w/v Tween 80, 40 g/l alpha-linolenic acid, and 1 g/l enzyme, assay method optimization) [Nostoc sp., Nostoc sp. SAG 25.82]; selective production of 9R-hydroxy-10E,12Z,15Z-octadecatrienoic acid from alpha-linolenic acid in Perilla seed oil hydrolyzate by the enzyme from Nostoc sp. strain SAG 25.82, heterologously expressed in Escherichia coli. The specific activity of the enzyme followed the descending order linoleic acid > alpha-linolenic acid > gamma-linolenic acid. Product determination by LC-MS/MS analysis [Nostoc sp., Nostoc sp. SAG 25.82]
Activators (+): acetone (activates best at 5% v/v) [Nostoc sp.]; no effect by Brij58 [Nostoc sp.]; Tween 20 [Nostoc sp.]; Tween 40 [Nostoc sp.]; Tween 80 (activates best at 0.2% w/v) [Nostoc sp.]
Inhibitors (-): no effect by Brij58; no effects by Brij58 [Nostoc sp.]; SDS [Nostoc sp.]; SPAN 20 (slight inhibition) [Nostoc sp.]; Span 40 (slight inhibition) [Nostoc sp.]; Span 60 (slight inhibition) [Nostoc sp.]; SPAN 80 (slight inhibition) [Nostoc sp.]; Triton X-100 [Nostoc sp.]
KM: Michaelis-Menten kinetics [Nostoc sp.]; 0.054 mM for alpha-linolenic acid (recombinant enzyme, pH 8.5, 15°C) [Nostoc sp.]; 0.054 mM for gamma-linolenic acid (recombinant enzyme, pH 8.5, 15°C) [Nostoc sp.]; 0.404 mM for linoleic acid (recombinant enzyme, pH 8.5, 15°C) [Nostoc sp.]
kcat: 0.097 s-1 for gamma-linolenic acid (recombinant enzyme, pH 8.5, 15°C) [Nostoc sp.]; 0.13 s-1 for alpha-linolenic acid (recombinant enzyme, pH 8.5, 15°C) [Nostoc sp.]; 5.12 s-1 for linoleic acid (recombinant enzyme, pH 8.5, 15°C) [Nostoc sp.]
kcat/KM: 1.82 mM-1 s-1 for gamma-linolenic acid (recombinant enzyme, pH 8.5, 15°C) [Nostoc sp.]; 2.4 mM-1 s-1 for alpha-linolenic acid (recombinant enzyme, pH 8.5, 15°C) [Nostoc sp.]; 12.67 mM-1 s-1 for linoleic acid (recombinant enzyme, pH 8.5, 15°C) [Nostoc sp.]
Specific activity: 5.4 µmol/min/mg (recombinant enzyme, pH 8.5, 15°C, substrate gamma-linolenic acid) [Nostoc sp.]; 6.3 µmol/min/mg (recombinant enzyme, pH 8.5, 15°C, substrate alpha-linolenic acid) [Nostoc sp.]; 18.4 µmol/min/mg (recombinant enzyme, pH 8.5, 15°C, substrate linolenic acid) [Nostoc sp.]
Subunits: homotrimer (3 * 52000, recombinant His-tagged enzyme, SDS-PAGE, 3 * 52300, about, sequence calculation) [Nostoc sp.]
Molecular weight: 156000 Da (recombinant His-tagged enzyme, gel filtration) [Nostoc sp.]
pH optimum: 8.5 [Nostoc sp.]
pH range: 4.5-10.5 (50% of maximal activity at pH 4.5-6.5, maximal activity at pH 8.5) [Nostoc sp.]
Temperature optimum: 15 °C [Nostoc sp.]
Cloning: gene 9R-lox, recombinant expression of His-tagged enzyme in Escherichia coli [Nostoc sp.]
Purification: recombinant His-tagged enzyme from Escherichia coli by nickel affinity chromatography [Nostoc sp.]

Newie, J.; Neumann, P.; Werner, M.; Mata, R.A.; Ficner, R.; Feussner, I. Lipoxygenase 2 from Cyanothece sp. controls dioxygen insertion by steric shielding and substrate fixation (2017), Sci. Rep., 7, 2069 .
Organisms: Rippkaea orientalis PCC 8801
Reaction and mechanism: alpha-linolenate + O2 = (9R,10E,12Z,15Z)-9-hydroperoxyoctadeca-10,12,15-trienoate (the LOX reaction is always catalyzed at a 1Z,4Z-pentadiene system of a polyunsaturated fatty acid. In the initial step, a hydrogen atom is abstracted from the central bis-allylic methylene group by the non-heme iron or in few cases manganese in the active site. During this rate-limiting step, Fe(III) is reduced to Fe(II) in the former case and a substrate radical is formed which rapidly delocalizes over the five carbon unit. Addition of dioxygen yields a peroxyl radical, which is finally reduced to the hydroperoxide product)
Natural substrates and products: linoleate + O2 -> (9Z,11R,12Z)-11-hydroperoxyoctadeca-9,12-dienoate
Substrates and products: linoleate + O2 -> (9Z,11R,12Z)-11-hydroperoxyoctadeca-9,12-dienoate (analysis of substrate conformation and environment, overview); CspLOX1 only produces conjugated hydroperoxyoctadeca-9,12-dienoate in a way that it imitates CspLOX2 and forms 11-hydroperoxyoctadeca-9,12-dienoate
Cofactors: iron cofactor (coordination of the iron cofactor, overview)
Metals and ions: Fe3+ (non-heme iron, required)
Function: structure-activity analysis, overview. Crucial residues in the direct environment of the narrow active site that form a clamp-like structure include Tyr360, Gly401 Ile617, Ile379, Leu405, and Leu621. Molecular dynamics simulations support a major role of steric shielding of active site clamp. Structure-activity analysis, modeling, overview
Variants: G401A (site-directed mutagenesis, the mutaant shows increased formation of 11-hydroperoxyoctadeca-9,12-dienoate compared to the wild-type enzyme); I617L (site-directed mutagenesis, the mutaant shows increased formation of 11-hydroperoxyoctadeca-9,12-dienoate compared to the wild-type enzyme); Decreasing the channel size of a 9R-lipoxygenase (CspLOX1) can in turn induce formation of the bis-allylic 11R-hydroperoxide
Crystal structure: purified recombinant wild-type enzyme CspLOX2, sitting drop vapor diffusion method, from well solution of 10% PEG 4000, 0.1 M MES/imidazole pH 6.5, 20% glycerol and 0.02% alcohols (1,6-hexanediol, 1-butanol, 1,2-propanediol, 2-propanol, 1,4-butanediol, and 1,3-propanediol), 10 days, purified recombinant CspLOX2 mutant enzymes by hanging drop vapour diffusion method, from well solution of 12.5-15 PEG 4000, 8-12% glycerol, 0.1 M MES/imidazole pH 6.1, and 0-600 mM NaCl, X-ray diffraction structure determination and analysis at 1.8 A resolution. Crystals of a CspLOX2 substrate complex are not obtained
Cloning: recombinant expression of His-tagged enzyme in Escherichia coli strain BL21 Star
Purification: recombinant His-tagged enzyme from Escherichia coli strain BL21 Star by nickel affinity chromatography, gel filtration, and ultrafiltration

Kim, S.; Kim, T.; Kim, M.; Oh, D. Production of 11R-hydroxyeicosatetraenoic acid from arachidonic acid by Escherichia coli cells expressing arachidonate 11R-lipoxygenase from Nostoc sp. (2021), J. Am. Oil Chem. Soc., 2021, 1-9 .
Organisms: Nostoc sp. PCC 7120 = FACHB-418
Substrates and products: alpha-linolenic acid + O2 -> (9Z,12E,15Z)-9R-hydroxy-9,12,15-octadecatrienoic acid; gamma-linolenic acid + O2 -> (6Z,10E,12Z)-9R-hydroxy-6,10,12-octadecatrienoic acid; linoleic acid + O2 -> (10E,12Z)-9R-hydroxy-10,12-octadecadienoic acid
Activators (+): DMSO (about 145% activity at 5% (v/v)); ethanol (about 155% activity at 5% (v/v)); iso-propanol (about 140% activity at 5% (v/v)); methanol (about 130% activity at 5% (v/v))
Inhibitors (-): acetone (about 60% residual activity at 2% (v/v)); butanol (about 65% residual activity at 5% (v/v)); ethyl acetate (about 70% residual activity at 5% (v/v)); hexane (about 80% residual activity at 2% (v/v))
KM: 0.054 mM for alpha-linolenic acid (at pH 7.0 and 25°C); 0.054 mM for gamma-linolenic acid (at pH 7.0 and 25°C); 0.404 mM for linoleic acid (at pH 7.0 and 25°C)
kcat: 0.097 s-1 for gamma-linolenic acid (at pH 7.0 and 25°C); 0.13 s-1 for alpha-linolenic acid (at pH 7.0 and 25°C); 5.12 s-1 for linoleic acid (at pH 7.0 and 25°C)
kcat/KM: 1.8 mM-1 s-1 for gamma-linolenic acid (at pH 7.0 and 25°C); 2.4 mM-1 s-1 for alpha-linolenic acid (at pH 7.0 and 25°C); 12.7 mM-1 s-1 for linoleic acid (at pH 7.0 and 25°C)
Specific activity: 5.4 µmol/min/mg (native enzyme, with gamma-linolenic acid as substrate, at pH 7.0 and 25°C); 6.3 µmol/min/mg (native enzyme, with alpha-linolenic acid as substrate, at pH 7.0 and 25°C); 18.4 µmol/min/mg (native enzyme, with linoleic acid as substrate, at pH 7.0 and 25°C)
pH optimum: 7
pH range: 6.5-8.5 (more than 50% activity between pH 6.5 and 8.5)
Temperature optimum: 25 °C
Temperature range: 15-35 °C (more than 60% activity between 15 and 35°C)
Cloning: expressed in Escherichia coli ER2566 cells
Purification: His-Trap column chromatography and Superdex 200 gel filtration

Enzyme: EC 1.13.11.61: linolenate 9R-lipoxygenase.
Class: Oxidoreductases > Acting on single donors with incorporation of molecular oxygen (oxygenases) > With incorporation of two atoms of oxygen
Synonyms: (9R)-LOX, 11R-LOX, 9R-lipoxygenase, 9R-LOX, ARA 11RLOX, arachidonate 11R-lipoxygenase, CspLOX2, LA 9RLOX, linoleate 11R-lipoxygenase, linoleate 9R-dioxygenase, lipoxygenase 2, NspLOX
MetaCyc pathways: acylceramide biosynthesis and processing
Lang 2008, Names used: (9R)-LOX [Nostoc sp.]; NspLOX (NspLOX C-terminal portion exhibits activity as a inoleate 9R-lipoxygenase) [Nostoc sp.]
Jernerén 2010, Names used: linoleate 9R-dioxygenase
Andreou 2008, Names used: 9R-lipoxygenase [Nostoc sp.]; NspLOX [Nostoc sp.]
Kim 2015, Names used: 9R-lipoxygenase [Nostoc sp.]; 9R-LOX [Nostoc sp.]
Newie 2017, Names used: CspLOX2; lipoxygenase 2
Kim 2021, Names used: 11R-LOX; 9R-LOX; ARA 11RLOX; arachidonate 11R-lipoxygenase; LA 9RLOX; linoleate 11R-lipoxygenase